WT1 (Wilms tumor 1)
Signalling relations curated in SPIKE. Organism: Homo sapiens.

- Upstream: MIR15A inhibits (-) WT1. phenotypic analysis of target gene [Calin 2008, PMID 18362358]
- Upstream: PAX8 regulates (effect not stated) WT1 by transcription regulation [Fraizer 1997, PMID 9388203] [Dehbi 1996, PMID 8861958]
- Upstream: TLX1 regulates (effect not stated) WT1 by transcription regulation [Koehler 2000, PMID 10822272]
- Interacts with: WTAP (IP) [PMID 16189514]; CREBBP (IP) [PMID 16713569]; UBE2I (IP) [PMID 16713569]; U2AF2 (IP) [PMID 16713569]; FHL2 (IP) [PMID 16713569]; TP53 (IP) [PMID 16713569]; DVL3 (Y2H) [PMID 19447967]